EC 2.3.1.38: [acyl-carrier-protein] S-acetyltransferase

Other names: acetyl coenzyme A-acyl-carrier-protein transacylase; ACP acetyltransferase; acyl-carrier-protein acetyltransferase
Class: Transferases (EC 2.-.-.-) > Acyltransferases (EC 2.3.-.-) > Transferring groups other than amino-acyl groups (EC 2.3.1.-)
Reaction catalysed:
- holo-[ACP] + acetyl-CoA = acetyl-[ACP] + CoA
Rhea reactions: holo-[ACP] + acetyl-CoA = acetyl-[ACP] + CoA (RHEA:41788)
Comments:
- Essential, along with EC 2.3.1.39, for the initiation of fatty-acid biosynthesis in bacteria.
- The substrate acetyl-CoA protects the enzyme against inhibition by N-ethylmaleimide or iodoacetamide.
- This is one of the activities associated with EC 2.3.1.180.
Pathways recorded on its proteins:
- Lipid metabolism; fatty acid biosynthesis (5)
- Secondary metabolite biosynthesis (4)
- Mycotoxin biosynthesis (2)
- Mycotoxin biosynthesis; aflatoxin biosynthesis (1)
- Mycotoxin biosynthesis; sterigmatocystin biosynthesis (1)
- Mycotoxin biosynthesis; HC-toxin biosynthesis (1)

Swiss-Prot proteins (18 in 16 organisms):
- Aspergillus nidulans (strain FGSC A4 / ATCC 38163 / CBS 112.46 / NRRL 194 / M139) (Emericella nidulans): atnM (Q5AV07), pkiC (A0A1U8QK63), stcK (Q00706)
- Aspergillus oryzae (strain ATCC 42149 / RIB 40) (Yellow koji mold): oryfasB (Q2TXG3)
- Aspergillus parasiticus (strain ATCC 56775 / NRRL 5862 / SRRC 143 / SU-1): aflB (Q8TGA1)
- Bos taurus (Bovine): FASN (Q71SP7)
- Candida albicans (Yeast): FAS1 (P34731)
- Cochliobolus carbonum (Maize leaf spot fungus) (Bipolaris zeicola): TOXC (Q92215)
- Dothistroma septosporum (strain NZE10 / CBS 128990) (Red band needle blight fungus) (Mycosphaerella pini): hexB (M2XHU6)
- Gallus gallus (Chicken): FASN (P12276)
- Gibberella zeae (strain ATCC MYA-4620 / CBS 123657 / FGSC 9075 / NRRL 31084 / PH-1) (Wheat head blight fungus) (Fusarium graminearum): FG00037 (I1S489)
- Homo sapiens (Human): FASN (P49327)
- Monascus ruber (Mold): pigK (A0A1C8AX29)
- Mus musculus (Mouse): Fasn (P19096)
- Rattus norvegicus (Rat): Fasn (P12785)
- Saccharomyces cerevisiae (strain ATCC 204508 / S288c) (Baker's yeast): FAS1 (P07149)
- Schizosaccharomyces pombe (strain 972 / ATCC 24843) (Fission yeast): fas1 (Q9UUG0)
- Yarrowia lipolytica (strain CLIB 122 / E 150) (Yeast) (Candida lipolytica): FAS1 (P34229)
